Complex: Protein-sorting ternary complex (EPS15, HGS, STAM2)
Species: Homo sapiens
Database: CORUM
Description: Hrs, Eps15, and STAM proteins function in a multivalent complex that sorts ubiquitinated proteins into the multivesicular body pathway.
Functions: protein targeting; intracellular protein transport; protein transport
Cell line: HEp-2 cells
Purification: coimmunoprecipitation; far western blotting
Reference: PMID 12551915

Subunits (3):
- EPS15 (epidermal growth factor receptor pathway substrate 15): Epidermal growth factor receptor substrate 15
- HGS (hepatocyte growth factor-regulated tyrosine kinase substrate): Hepatocyte growth factor-regulated tyrosine kinase substrate
- STAM2 (signal transducing adaptor molecule 2): Signal transducing adapter molecule 2
